SynGO synapse annotation of Rpl24
GO-CAM causal activity model. Organism: Mus musculus.
Rationale: Suppl. Table S1 row 3381. Experimental description: "In-depth protein profiling of the postsynaptic density from mouse hippocampus using data-independent acquisition proteomics."
Gene products: Rpl24

Annotated activities:
1. activity of Rpl24 [cell fractionation, mass spectrometry: PMID 25211037]
   occurs in: synapse (part of hippocampal formation) [PMID 25211037]